Organism: Homo sapiens

Components:
1. VCP (Transitional endoplasmic reticulum ATPase, UniProt P55072), 6 copies
2. NPLOC4 (Nuclear protein localization protein 4 homolog, UniProt Q8TAT6), 1 copy
3. UFD1 (Ubiquitin recognition factor in ER-associated degradation protein 1, UniProt Q92890), 1 copy
4. FAF1 (FAS-associated factor 1, UniProt Q9UNN5)

EC: 3.6.4.6
Rhea reactions: 33712450
PDB structures: 5b6c
Evidence: biological system reconstruction evidence based on inference from background scientific knowledge used in manual assertion (ECO:0005547)
References: PMID 17202270, PMID 36825201, PMID 22232657, PMID 12847084, PMID 11740563, PMID 23226521, PMID 27716483, PMID 28819009

Complex: VCP-NPL4-UFD1-FAF1 AAA ATPase complex
Complex Portal accession: CPX-8096

A type II AAA ATPase that is involved in the dislocation/extraction step of its substrate proteins from cellular structures or multiprotein complexes into the cytosol where they are largely degraded by the proteasome. The complex targets proteins ubiquinylated on Lys-48 for degradation, including the DNA replication licensing factor CDT1 (Q9H211) thus enabling DNA replication fork progression and extracts topologically trapped DNA repair factor KU70/80 complex (CPX-1993) from DNA, specifically targeting XRCC5/KU80 (P13010).

Properties: VCP has two AAA domains, D1 and D2 that form two stacked hexameric rings with a central channel. Substrate proteins are unfolded, or stripped from partners or membranes, by inserting them into the D1 pore and threading them through the central channel followed by ejection from the D2 pore. The active hexamer is in a stair-case configuration that enables threading to be driven by a hand-over-hand mechanism in which ATP hydrolysis in the subunit at the bottom of the VCP spiral triggers the detachment of this subunit from the spiral and induces its reattachment to the substrate peptide at the top. The UFD1-NPL4 adapter recruits substrate proteins and initiates their threading through the VCP channel with additional accessory adapters enabling binding to specific substrates. Binding of UFD1-NPL4 induces an asymmetry in the p97 hexamer such that only one of the vacant p97 N-terminal domains interacts tightly with FAF2.

Gene Ontology: ubiquitin-dependent protein catabolic process (GO:0006511); ATP binding (GO:0005524); polyubiquitin modification-dependent protein binding (GO:0031593); ATPase complex (GO:1904949); ATP hydrolysis activity (GO:0016887)